Iron-containing proteins

Organism: Plasmodium falciparum 3D7
Source: Malaria Parasite Metabolic Pathways (MPMP)

Category: Biochemistry > Post-translational - Other protein modifications

Proteins in the map:
- PF3D7_0927300: fumarate hydratase
- PF3D7_0523800: divalent metal transporter, putative
- PF3D7_1223700: vacuolar iron transporter. VIT
- PF3D7_0527300: methionine aminopeptidase 1a, putative
- PF3D7_0925400: protein phosphatase-beta
- PF3D7_1423300: serine/threonine protein phosphatase 7
- PF3D7_1355500: serine/threonine protein phosphatase 5
- PF3D7_0927700: serine/threonine protein phosphatase 4, putative
- PF3D7_0314400: serine/threonine protein phosphatase 6, putative
- PF3D7_1466100: protein phosphatase containing kelch-like domains
- PF3D7_1414400: serine/threonine protein phosphatase PP1
- PF3D7_1469200: shewanella-like protein phosphatase 1, putative
- PF3D7_0802800: serine/threonine protein phosphatase 2B catalytic subunit A
- PF3D7_1015300: methionine aminopeptidase 1b, putative
- PF3D7_1434600
- PF3D7_0804400: methionine aminopeptidase 1c, putative
- PF3D7_1454400: aminopeptidase P
- PF3D7_1015800: ribonucleoside-diphosphate reductase small chain, putative
- PF3D7_1405600: ribonucleoside-diphosphate reductase small chain, putative
- PF3D7_1205700: targeted glyoxalase II
- PF3D7_1122200
- PF3D7_0809900: jmjc domain-containing protein 1, putative
- PF3D7_0602800: jmjc domain-containing protein 2, putative
- PF3D7_1364900
- PF3D7_0814900: superoxide dismutase [Fe]
- PF3D7_0623500: superoxide dismutase [Fe]
- PF3D7_1219900: ribulose-phosphate 3-epimerase, putative
- PF3D7_1239000
- PF3D7_1028000: methyltransferase, putative
- PF3D7_0723700
- PF3D7_0406400
- PF3D7_1438500: cleavage and polyadenylation specificity factor subunit 3, putative
- PF3D7_0318600: cleavage and polyadenylation specificity factor, putative
- PF3D7_1030600: tRNA N6-adenosine threonylcarbamoyltransferase
- PF3D7_0705000: mrna cap guanine-n7 methyltransferase, putative
- PF3D7_1419300: glutathione S-transferase
- PF3D7_0320500: nicotinamidase, putative
- PF3D7_1302600: deoxyhypusine hydroxylase
- PF3D7_1221700: FbpA domain protein, putative
- PF3D7_1232300: cytochrome b5, putative
- PF3D7_0918100
- PF3D7_1404100: cytochrome c, putative
- PF3D7_1462700: cytochrome c1, heme protein, mitochondrial, putative, CYTC1
- PF3D7_1311700: cytochrome c, putative
- PF3D7_1224600
- PF3D7_1203600: cytochrome c1 heme lyase, putative
- PF3D7_1428700: heme/steroid binding domain containing protein, putative
- PF3D7_1435000: cytochrome c oxidase assembly protein cox15
- PF3D7_1436600: cGMP-dependent protein kinase
- PF3D7_1435300: glutamate synthase [NADH], putative
- PF3D7_0720400: ferrodoxin reductase-like protein
- PF3D7_1318100: ferredoxin, putative
- PF3D7_1022800: 4-hydroxy-3-methylbut-2-en-1-yl diphosphate synthase (ferredoxin), putative
- PF3D7_0727200: cysteine desulfurase ISCS
- PF3D7_0416700: CDGSH iron-sulfur domain-containing protein, putative
- PF3D7_1022900: COX13 CDGSH iron-sulfur domain-containing protein, putative
- PF3D7_0302700: CDGSH iron-sulfur domain-containing protein, putative
- PF3D7_1439400: cytochrome b-c1 complex subunit Rieske, putative
- PF3D7_1406900: radical SAM protein, putative
- PF3D7_0622200: tRNA-2-methylthio-n(6)-dimethylallyladenosine synthase
- PF3D7_0606900: glutaredoxin-like protein
- PF3D7_0306300: glutaredoxin 1
- PF3D7_0304500
- PF3D7_1214600
- PF3D7_1344600: lipoyl synthase
- PF3D7_1342100: aconitate hydratase
- PF3D7_1212800: succinate dehydrogenase [ubiquinone] iron-sulfur subunit, mitochondrial
- PF3D7_1368200: ABC transporter E family member 1, putative
- PF3D7_1129500: A/G-specific adenine glycosylase, putative
- PF3D7_0910900: DNA primase large subunit, putative
- PF3D7_1413800: diphthamide biosynthesis protein 1, putative
- PF3D7_0515800: BolA-like protein, putative
- PF3D7_0614800
- PF3D7_0104400
- PF3D7_0716600
- PF3D7_1361600: Fe-S assembly protein iscx, putative
- PF3D7_0930900: NifU-like protein, putative
- PF3D7_0921400: NifU-like scaffold protein
- PF3D7_1103400: sulfur cluster assembly protein SufD
- PF3D7_0614200: cytosolic Fe-S cluster assembly factor NAR1, putative
- PF3D7_0824600: Fe-S cluster assembly protein DRE2, putative
- PF3D7_0322500: iron-sulfur assembly protein, putative
- PF3D7_1454500: iron-sulfur cluster assembly protein ISCU
- PF3D7_API04700
- PF3D7_0910800: cytosolic Fe-S cluster assembly factor NBP35, putative
- PF3D7_0207200: iron-sulfur assembly protein, putative
- PF3D7_0522700: iron-sulfur cluster assembly protein SUFA
- PF3D7_1324500: DEAD box helicase, putative
- PF3D7_0709200: Cg6 protein glutaredoxin-like protein
- PF3D7_1220500: ribosome biogenesis protein TSR3, putative
- PF3D7_0934100
- PF3D7_0923000: DNA-directed RNA polymerase II subunit RPB3
- PF3D7_1143300: DNA-directed RNA polymerases I and III subunit RPAC1, putative
- PF3D7_1017000: DNA polymerase delta catalytic subunit
- PF3D7_1415200: DNA-directed RNA polymerases I and III subunit RPAC2, putative
- PF3D7_1472700: DNA-directed RNA polymerase, alpha subunit, putative
- PF3D7_1458700: exonuclease V, mitochondrial, putative
- PF3D7_0524900: S-adenosyl-l-methionine-dependent trna 4-demethylwyosine synthase, putative
- PF3D7_1227800: elongator complex protein 3, putative
- PF3D7_1128500: Fe-S cluster assembly factor hcf101, putative
- PF3D7_1408400: FANCJ-like helicase, putative
- mal_mito_2: COX 1 cytochrome c oxidase subunit I
- mal_mito_3: apocytochrome b (cyb)
